NDUFA10: pathway-derived functional interactions
Reactome functional interaction network. Organism: Homo sapiens.

NDUFA10 is acted on by [activation] COQ10A, COQ10B, DMAC1, DMAC2, LYRM2, NDUFAF8, PYURF.
NDUFA10 is functionally linked, without direction, to [same complex, shared input] ACAD9, COA1, ECSIT, MT-ND1, MT-ND2, MT-ND3, MT-ND4, MT-ND5, MT-ND6, NDUFA12, NDUFA9, NDUFAF1, NDUFAF2, NDUFAF3, NDUFAF4, NDUFAF5, NDUFAF6, NDUFAF7, NDUFB6, NDUFS1, NDUFS2, NDUFS3, NDUFS4, NDUFS5, NDUFS6, NDUFS7, NDUFS8, NDUFV1, NDUFV2, NDUFV3, TIMMDC1, TMEM126B, TMEM186.
NDUFA10 is functionally linked, without direction, to [same complex] NDUFA1, NDUFA11, NDUFA13, NDUFA2, NDUFA3, NDUFA5, NDUFA6, NDUFA7, NDUFA8, NDUFAB1, NDUFB1, NDUFB10, NDUFB11, NDUFB2, NDUFB3, NDUFB4, NDUFB5, NDUFB7, NDUFB8, NDUFB9, NDUFC1, NDUFC2.